References for The Multiblock Amphiphile (MA) Family (TC 1.D.162)
============================================================

Sato, K., T. Muraoka, and K. Kinbara. (2021). Supramolecular Transmembrane Ion Channels Formed by Multiblock Amphiphiles. Acc Chem Res. [Epub: Ahead of Print]